Protein lipoylation via endogenous pathway in Symbiobacterium thermophilum (strain DSM 24528 / JCM 14929 / IAM 14863 / T)

Class: Protein modification

Sub-pathway: protein N(6)-(lipoyl)lysine from octanoyl-[acyl-carrier-protein]
Member: Octanoyltransferase LipM, gene lipM (STH1918), UniProt Q67N40, EC 2.3.1.181
  octanoyl-[ACP] + L-lysyl-[protein] = N(6)-octanoyl-L-lysyl-[protein] + holo-[ACP] + H(+) [RHEA:17665]
  Function: Catalyzes the transfer of endogenously produced octanoic acid from octanoyl-acyl-carrier-protein onto the lipoyl domain of GcvH, an intermediate carrier during protein lipoylation.
  Evidence for the pathway: by sequence model
Step 2 of 2: Lipoyl synthase, gene lipA (STH2153), UniProt Q67MF5, EC 2.8.1.8
  [[Fe-S] cluster scaffold protein carrying a second [4Fe-4S](2+) cluster] + N(6)-octanoyl-L-lysyl-[protein] + 2 oxidized [2Fe-2S]-[ferredoxin] + 2 S-adenosyl-L-methionine + 4 H(+) = [[Fe-S] cluster scaffold protein] + N(6)-[(R)-dihydrolipoyl]-L-lysyl-[protein] + 4 Fe(3+) + 2 hydrogen sulfide + 2 5'-deoxyadenosine + 2 L-methionine + 2 reduced [2Fe-2S]-[ferredoxin] [RHEA:16585]
  Cofactors: [4Fe-4S] cluster
  Location: Cytoplasm
  Evidence for the pathway: by sequence model
